EC 7.6.2.2: ABC-type xenobiotic transporter (BRENDA) (part 15 of 19)

Variants (continued):
- F368Y (F368Y-mediated cyclic guanosine monophosphate transport is increased to 160%, while transport of the other substrates is decreased by 2050% compared to wild type); Homo sapiens [Wittgen 2012]
- F673A (the mutant shows a reduction in both Km and Vmax values of ATPase activity when compared to wild-type Cdr1p-GFP, and displays a selective loss of resistance to one or more of the tested drugs); Candida albicans [Puri 2009]
- F978C (site-directed mutagenesis, the mutant shows altered substrate transport activity and activation by the substrates, e.g. vinblastine and nicardipine, compared to the wild-type enzyme); Homo sapiens [Crowley 2009]
- F994C (site-directed mutagenesis, the mutant shows altered substrate transport activity and activation by the substrates, e.g. vinblastine and nicardipine, compared to the wild-type enzyme); Homo sapiens [Crowley 2009]
- G1433D (mutation in the ABC-signature region of MRP1, mutant has negligible ATPase and vesicular transport activity, but shows normal ATP-binding, no transition state formation in the ATPase catalytic cycle); Homo sapiens [Szentpetery 2004]
- G44A (the mutant shows strongly reduced activity (less than 10%) compared to the wild type enzyme); Streptomyces peucetius [Li 2014]
- G44S (the mutant shows strongly reduced activity (less than 10%) compared to the wild type enzyme); Streptomyces peucetius [Li 2014]
- G521D (the mutant shows slight decrease of resistance to ketoconazole); Candida albicans [BRENDA reference 733389]
- G571A/G191R (a naturally occuring mutant, the genetic variation modulates cancer drug resistance and efflux transport, minimal effect on doxorubicin and daunorubicin, the MDR1-dependent resistance on vinblastine, vincristine, paclitaxel, and etoposide is reduced by approximately 5fold, overview); Homo sapiens [Yang 2008]
- G672A (the mutant shows an uncoupling of ATPase and drug transport and displays a selective loss of resistance to one or more of the tested drugs); Candida albicans [Puri 2009]
- G771D (mutation in the ABC-signature region of MRP1, mutant has negligible ATPase and vesicular transport activity, but shows normal ATP-binding, no transition state formation in the ATPase catalytic cycle); Homo sapiens [Szentpetery 2004]
- G984C (site-directed mutagenesis, the mutant shows altered substrate transport activity and activation by the substrates, e.g. vinblastine and nicardipine, compared to the wild-type enzyme); Homo sapiens [Crowley 2009]
- G989C (site-directed mutagenesis, the mutant shows altered substrate transport activity and activation by the substrates, e.g. vinblastine and nicardipine, compared to the wild-type enzyme); Homo sapiens [Crowley 2009]
- H123R (loss of ATPase activity); Saccharomyces cerevisiae [Grigoras 2008]
- I306C (site-directed mutagenesis, mutant I306C (TM5) shows highly activated ATPase activity, about 10fold greater than the untreated mutant after treatment with MTS-verapamil when labeling is performed in the presence or absence of n-dodecyl-beta-D-maltoside); Homo sapiens [Loo 2017]
- I441L (the mutant shows reduced activity with vincristine, VP-16, and doxorubicin compared to the wild-type enzyme); Homo sapiens [Grant 2008]
- I675A (the mutant shows a reduction in both Km and Vmax values of ATPase activity when compared to wild-type Cdr1p-GFP, and displays a selective loss of resistance to one or more of the tested drugs); Candida albicans [Puri 2009]
- K1181A (site-directed mutagenesis, the mutant shows similar or higher expression level compared to the wild-type enzyme); Homo sapiens [Conseil 2009]
- K380A (mutation in the Walker A motif, totally devoid of ATPase activity); Bacillus subtilis [Steinfels 2004]
- K380A (site-directed mutagenesis, ATPase inactive mutant); Bacillus subtilis [Orelle 2008]
- K380R (mutation in the Walker A motif, deficient in ATPase activity and Hoechst 33342 transport); Bacillus subtilis [Steinfels 2004]
- K380R (site-directed mutagenesis, the ATPase activity of the mutant is highly reduced); Bacillus subtilis [Orelle 2008]
- K47M (the mutation exhibits no doxorubicin efflux compared to the wild type enzyme); Streptomyces peucetius [Rahman 2018]
- K47R (the mutant shows strongly reduced activity (less than 10%) compared to the wild type enzyme); Streptomyces peucetius [Li 2014]
- K47R (the mutation shows 24% doxorubicin efflux compared to the wild type enzyme); Streptomyces peucetius [Rahman 2018]
- K901C (residue of the Walker A motif of the C-terminal nucleotide binding domain, mutant with 12% ATPase activity compared with native Cdr1p, mutant cells are hypersensitive to drugs such as fluconazole, ansiomycin, miconazole or cycloheximide and are unable to expel rhodamine 6G); Candida albicans [Jha 2004]
- L1260A (site-directed mutagenesis, rescue of the L1260A processing mutant by detergents); Homo sapiens [Loo 2017]
- L1430R (mutation in the ABC-signature region of MRP1, mutant has both ATPase and vesicular transport activity); Homo sapiens [Szentpetery 2004]
- L175C/N820C (introduction of cysteine residues into regions of TM3, residues 175-178, and TM9, residues 820822. Treatment with 1,1-methanediyl bismethanethiosulfonate results in cross-linking of the majority of protein. Cross-linking is not increased in the presence of ATP or drug substrates. Cross-linking increases the mutant's basal ATPase activity about 3fold. Activity can be increased further by drug substrates such as verapamil and rhodamine B); Homo sapiens [Loo 2010]
- L663A (the mutant shows an uncoupling of ATPase and drug transport and displays a selective loss of resistance to one or more of the tested drugs); Candida albicans [Puri 2009]
- L664A (the mutant shows an uncoupling of ATPase and drug transport and displays a selective loss of resistance to one or more of the tested drugs); Candida albicans [Puri 2009]
- L768R (mutation in the ABC-signature region of MRP1, mutant has both ATPase and vesicular transport activity); Homo sapiens [Szentpetery 2004]
- L976C (site-directed mutagenesis, the mutant shows altered substrate transport activity and activation by the substrates, e.g. vinblastine and nicardipine, compared to the wild-type enzyme); Homo sapiens [Crowley 2009]
- M443L (the mutant shows reduced activity with vincristine, VP-16, and doxorubicin compared to the wild-type enzyme); Homo sapiens [Grant 2008]
- M443L/Y440F/1441L (the MRP1 mutant shows altered transport activities compared to the wild-type MRP1); Homo sapiens [Grant 2008]
- M667A (the mutant shows a reduction in both Km and Vmax values of ATPase activity when compared to wild-type Cdr1p-GFP, and displays a selective loss of resistance to one or more of the tested drugs); Candida albicans [Puri 2009]
- M986C (site-directed mutagenesis, the mutant shows altered substrate transport activity and activation by the substrates, e.g. vinblastine and nicardipine, compared to the wild-type enzyme); Homo sapiens [Crowley 2009]
- N1042D (kinetics similar to wild-type); Plasmodium falciparum [Lekostaj 2008]
- N1042D/D1246Y (kinetics similar to wild-type); Plasmodium falciparum [Lekostaj 2008]
- P1150A (mutant MRP1 exhibits selectively increased estradiol glucuronide and methotrexate transport as well as altered interactions with ATP, the mutant displays very a low level of substrate-independent vanadate-induced trapping of [alphalpha32P]8N3ADP due to enhanced ADP release following ATP hydrolysis rather than a reduction in ATP hydrolysis itself. [alpha32P]8N3ADP trapping by MRP1-P1150A can be increased by using Ni2+ instead of Mg2+, and by decreasing temperature; however, the transport properties of the mutant remain unchanged); Homo sapiens [Letourneau 2008]
- P1150G (mutant MRP1 exhibits selectively increased estradiol glucuronide and methotrexate transport as well as altered interactions with ATP, the mutant displays very a low level of substrate-independent vanadate-induced trapping of [alpha32P]8N3ADP due to enhanced ADP release following ATP hydrolysis rather than a reduction in ATP hydrolysis itself); Homo sapiens [Letourneau 2008]
- P1150I (mutant MRP1 exhibits selectively increased estradiol glucuronide and methotrexate transport as well as altered interactions with ATP, the mutant displays very a low level of substrate-independent vanadate-induced trapping of [alpha32P]8N3ADP due to enhanced ADP release following ATP hydrolysis rather than a reduction in ATP hydrolysis itself); Homo sapiens [Letourneau 2008]
- P1150L (mutant MRP1 exhibits selectively increased estradiol glucuronide and methotrexate transport as well as altered interactions with ATP, the mutant displays very a low level of substrate-independent vanadate-induced trapping of [alpha32P]8N3ADP due to enhanced ADP release following ATP hydrolysis rather than a reduction in ATP hydrolysis itself); Homo sapiens [Letourneau 2008]
- P1150V (mutant MRP1 exhibits selectively increased estradiol glucuronide and methotrexate transport as well as altered interactions with ATP, the mutant displays very a low level of substrate-independent vanadate-induced trapping of [alpha32P]8N3ADP due to enhanced ADP release following ATP hydrolysis rather than a reduction in ATP hydrolysis itself); Homo sapiens [Letourneau 2008]
- P659A (the mutant shows an uncoupling of ATPase and drug transport and displays a selective loss of resistance to one or more of the tested drugs); Candida albicans [Puri 2009]
- P676A (the mutant shows an uncoupling of ATPase and drug transport and displays a selective loss of resistance to one or more of the tested drugs); Candida albicans [Puri 2009]
- P678A (the mutant shows a reduction in both Km and Vmax values of ATPase activity when compared to wild-type Cdr1p-GFP, and displays a selective loss of resistance to one or more of the tested drugs); Candida albicans [Puri 2009]
- Q1118A (the mutant with 8.1% of wild type activity accumulates low levels of Bodipy-verapamil); Homo sapiens [Zolnerciks 2014]
- Q141K (the mutation is associated with hyperuricemia and gout. It results in decreased expression or degradation of the protein); Homo sapiens [Jackson 2018]
- Q197H (the mutant shows strongly reduced activity (less than 20%) compared to the wild type enzyme); Streptomyces peucetius [Li 2014]
- Q197H (the mutation shows 15% doxorubicin efflux compared to the wild type enzyme); Streptomyces peucetius [Rahman 2018]
- Q197H/Y198H (the mutant shows strongly reduced activity (less than 10%) compared to the wild type enzyme); Streptomyces peucetius [Li 2014]
- Q197H/Y198R (the mutant shows about 35% activity compared to the wild type enzyme); Streptomyces peucetius [Li 2014]
- Q475A (the mutant with 9.5% of wild type activity accumulates low levels of Bodipy-verapamil); Homo sapiens [Zolnerciks 2014]
- Q475A/Q1118A (the mutant accumulates more levels of Bodipy-verapamil compared to the wild type enzyme); Homo sapiens [Zolnerciks 2014]
- Q990C (site-directed mutagenesis, the mutant shows altered substrate transport activity and activation by the substrates, e.g. vinblastine and nicardipine, compared to the wild-type enzyme); Homo sapiens [Crowley 2009]
- R1166K (site-directed mutagenesis, the mutant shows transport activities similar to the wild-type enzyme, but reduced expression level); Homo sapiens [Conseil 2009]
- R1173A (site-directed mutagenesis, the mutant shows similar or higher expression level, but increased activity and altered substrate specificity compared to the wild-type enzyme); Homo sapiens [Conseil 2009]
- R1297H (the naturally occuring mutant protein MRP3-Arg1297His is correctly localized to the basolateral membrane and shows no significant differences in the transport of several organic anions compared to MRP3. Based on the membrane vesicle transport assays, individuals with the MRP3-Arg 1297 His variant are not expected to be affected in their ability to export MRP3 substrates into blood); Homo sapiens [Lee 2004]
- R998K (almost complete disruption of transport activity for all substrates tested); Homo sapiens [Wittgen 2012]
- R998L (almost complete disruption of transport activity for all substrates tested); Homo sapiens [Wittgen 2012]
- R998S (almost complete disruption of transport activity for all substrates tested); Homo sapiens [Wittgen 2012]
- R998Y (almost complete disruption of transport activity for all substrates tested); Homo sapiens [Wittgen 2012]
- S1034C (not sensitive to mefloquine); Plasmodium falciparum [Lekostaj 2008]
- S1034C/D1246Y (decrease in Km value for ATP, slightly less sensitive to vanadate than wild-type); Plasmodium falciparum [Lekostaj 2008]
- S1034C/N1042D (kinetics similar to wild-type, less sensitive to vanadate); Plasmodium falciparum [Lekostaj 2008]
- S1034C/N1042D/D1246Y (3.5fold increase in Km value); Plasmodium falciparum [Lekostaj 2008]
- S1368A (the mutant has wild type enzyme levels as well as wild type ATPase activity and transmembrane signaling); Saccharomyces cerevisiae [Golin 2015]
- S141R (the mutant shows strongly reduced activity (less than 10%) compared to the wild type enzyme); Streptomyces peucetius [Li 2014]
- S23C (the mutation has a slight decreasing effect on doxorubicin efflux compared to the wild type enzyme); Streptomyces peucetius [Rahman 2018]
- S319C (the mutation has a slight decreasing effect on doxorubicin efflux compared to the wild type enzyme); Streptomyces peucetius [Rahman 2018]
- S558Y (the mutation leads to markedly increased hypersensitivity towards all transport substrates); Saccharomyces cerevisiae [Golin 2015]
- S992C (site-directed mutagenesis, the mutant shows altered substrate transport activity and activation by the substrates, e.g. vinblastine and nicardipine, compared to the wild-type enzyme); Homo sapiens [Crowley 2009]
- T2D (mutation of two tyrosine residues in MRP1 cannot alter the sensitivity to glibenclamide); Homo sapiens [Koehn 2008]
- T671A (the mutant shows an uncoupling of ATPase and drug transport and displays a selective loss of resistance to one or more of the tested drugs); Candida albicans [Puri 2009]
- T677A (the mutant shows an uncoupling of ATPase and drug transport and displays a selective loss of resistance to one or more of the tested drugs); Candida albicans [Puri 2009]
- V479L/A481G/V482A/M483V/M485V (the MRP1 mutant shows altered transport activities compared to the wild-type MRP1); Homo sapiens [Grant 2008]
- V479L/A481G/V482A/M483V/N500S (the MRP1 mutant shows altered transport activities compared to the wild-type MRP1); Homo sapiens [Grant 2008]
- V656A (the mutation leads to markedly increased hypersensitivity towards all transport substrates); Saccharomyces cerevisiae [Golin 2015]
- V668A (the mutant shows an uncoupling of ATPase and drug transport and displays a selective loss of resistance to one or more of the tested drugs); Candida albicans [Puri 2009]
- V674A (the mutant shows an uncoupling of ATPase and drug transport and displays a selective loss of resistance to one or more of the tested drugs); Candida albicans [Puri 2009]
- V885G/A1208V (the mutant shows an intermediate increase in resistance to resazurine and a strong synergistic decrease of resistance to fenbuconazole); Candida albicans [BRENDA reference 733389]
- V982C (site-directed mutagenesis, the mutant shows altered substrate transport activity and activation by the substrates, e.g. vinblastine and nicardipine, compared to the wild-type enzyme); Homo sapiens [Crowley 2009]
- V988C (site-directed mutagenesis, the mutant shows altered substrate transport activity and activation by the substrates, e.g. vinblastine and nicardipine, compared to the wild-type enzyme); Homo sapiens [Crowley 2009]
- W995A (almost complete disruption of transport activity for all substrates tested); Homo sapiens [Wittgen 2012]
- W995F (significantly decreased transport of all substrates); Homo sapiens [Wittgen 2012]
- W995Y (significantly decreased transport of all substrates); Homo sapiens [Wittgen 2012]
- Y1040A (very low ATPase activity); Mus musculus [Tombline 2006a]
- Y1040C (very low ATPase activity); Mus musculus [Tombline 2006a]
- Y1040W (greatly reduced ATPase activity, impaired transport); Mus musculus [Carrier 2007]
- Y1263W (catalytic parameters similar to wild-type); Mus musculus [Carrier 2007]
- Y18A (the mutation exhibits no doxorubicin efflux compared to the wild type enzyme); Streptomyces peucetius [Rahman 2018]
- Y198R (the mutant shows about 30% activity (less than 10%) compared to the wild type enzyme); Streptomyces peucetius [Li 2014]
- Y397W (greatly reduced ATPase activity, impaired transport); Mus musculus [Carrier 2007]
- Y432A (the mutation disrupts in vivo cholesterol transport); Homo sapiens [Taylor 2017]
- Y440F (MRP1 mutant, substitution of Tyr440 with Phe, as found in MRP3, reduces leukotriene C4 and GSH-stimulated estrone-3-sulfate transport without affecting transport of other substrates. The mutation increased the Km for LTC4 5fold and substantially reduces photolabeling of MRP1 by both LTC4 and the GSH derivative, azidophenacyl-GSH); Homo sapiens [Grant 2008]
- Y440F (the mutant shows reduced activity with vincristine, VP-16, and doxorubicin compared to the wild-type enzyme); Homo sapiens [Grant 2008]
- Y440F/1441L (the mutant shows reduced activity with vincristine, VP-16, and doxorubicin compared to the wild-type enzyme); Homo sapiens [Grant 2008]
- Y618W (catalytic parameters similar to wild-type); Mus musculus [Carrier 2007]
- Y89C (the mutation has no effect on doxorubicin efflux compared to the wild type enzyme); Streptomyces peucetius [Rahman 2018]

Subunits:
- 1 * 190000, MRP from lung cancer cell line, calculation from nucleotide sequence; Homo sapiens [Cole 1998, Bellamy 1996]
- MRP1 is a 190-kDa protein composed of two hydrophobic transmembrane domains, each followed by a cytoplasmic nucleotide-binding domain; Homo sapiens [Wesolowska 2009]
- enzyme contains a membrane-associated domain made up of 12 alpha-helical membrane-spanning segments and two highly conserved cytosolic nucleotide-binding domains which couple ATP hydrolysis to substrate import or export; Homo sapiens [Sharom 1999]
- expression of His6-ABCG2 in Sf9 insect cells and in human Flp-In-293/ABCG2 cells both results in tetrameric organization of ABCG2; Homo sapiens [Dezi 2010]
- membrane topology, MRP1 domain arrangement, structure analysis and comparison, overview; Homo sapiens [Koehn 2008]
- the P-glycoprotein contains 12 transmembrane domains with 6 extracellular loops and 2 cytoplasmic ATP-binding domains; Homo sapiens [Bellamy 1996]
- the enzyme structure shows multiple allosteric binding sites of MRP4, homology model of human MRP4: MRP4 has a typical ABC transporter core structure comprising two membrane-spanning domains, each consisting of six transmembrane helices with two cytosolic ATP-binding domains, which bind and hydrolyse ATP to power substrate transport; Homo sapiens [Russel 2008]
- three-dimensional models of two different catalytic states of Pglycoprotein are developed based on the crystal structures of two bacterial multidrug transporters, molecular docking, overview; Homo sapiens [Becker 2009]
- three-dimensional structural analysis, overview; Homo sapiens [Kodan 2009]
- x * 100000, SDS-PAGE; Mus musculus [Esser 2017]
- x * 120000, SDS-PAGE; Homo sapiens [Swartz 2014]
- x * 148000, calculated from amino acid sequence; Bos taurus [Johnson 2017]
- x * 15000, SDS-PAGE; Helicoverpa armigera [Aurade 2010]
- x * 150000, SDS-PAGE; Helicoverpa armigera [Aurade 2006]
- x * 158900, protein AtrA, calculation from nucleotide sequence; Aspergillus nidulans [del Sorbo 1997]
- x * 160000, recombinant MRP1 and MRP3, SDS-PAGE; Homo sapiens [Bodo 2003]
- x * 160000, recombinant MRP1, domain structure, SDS-PAGE; Homo sapiens [Kern 2004]
- x * 160000, recombinant, underglycosylated form of MRP1, SDS-PAGE; Homo sapiens [Szentpetery 2004]
- x * 16990, calculated from amino acid sequence; Candida albicans [Prasad 2015]
- x * 170000, P-glycoprotein , SDS-PAGE; Homo sapiens [Chen 2016]
- x * 180000, SDS-PAGE; Clonorchis sinensis [Dai 2017b]
- x * 190000, MRP1, SDS-PAGE; Homo sapiens [Ebert 2012]
- x * 29400, multidrug resistance-associated protein 4-nucleotide-binding domain 1, SDS-PAGE; Clonorchis sinensis [Dai 2017a]
- x * 64613, calculation from nucleotide sequence; Lactococcus lactis [Van Veen 1996]
- x * 98000, SDS-PAGE; Homo sapiens [Esser 2016]
- heterodimer; Enterococcus faecalis, Streptococcus pneumoniae [Huerlimann 2016, Orelle 2018]
- heterodimer (1 * 35500 + 1 * 30600, SDS-PAGE); Streptomyces peucetius [Rahman 2018]
- heterodimer (1 * 63000 + 1 * 74000, YdaG +YdbA, a stable heterodimer, SDS-PAGE); Lactococcus lactis [Lubelski 2004]
- heterodimer (subunits PatA and PatB need to interact together to make a functional drug efflux transporter and work only as heterodimers); Streptococcus pneumoniae [Boncoeur 2012]
- homodimer; Homo sapiens, Staphylococcus aureus [Jackson 2018, Dawson 2006]
- homodimer (cryo-electron microscopy); Homo sapiens [Taylor 2017]
- tetramer (4 * 72000, SDS-PAGE); Homo sapiens [Dezi 2010]

References:
[Sharom 1999] Sharom, F.J.; Liu, R.; Romsicki, Y.; Lu, P. Insight into the structure and substrate interactions of the P-glycoprotein multidrug transporter from spectroscopic studies (1999), Biochim. Biophys. Acta, 1461, 327-345.
[Cole 1998] Cole, S.P.C.; Deeley, R.G. Multidrug resistance mediated by the ATP-binding cassette transporter protein MRP (1998), Bioessays, 20, 931-940.
[Bellamy 1996] Bellamy, W.T. P-glycoproteins and multidrug resistance (1996), Annu. Rev. Pharmacol. Toxicol., 36, 161-183.
[del Sorbo 1997] del Sorbo, G.; Andrade, A.C.; van Nistelrooy, J.G.M. Multidrug resistance in Aspergillus nidulans involves novel ATP-binding cassette transporters (1997), Mol. Gen. Genet., 254, 417-426.
[Van Veen 1996] Van Veen, H.W.; Venema, K.; Bolhuis, H.; Oussenko, I.; Kok, J.; Poolman, B.; Driessen, A.J.M.; Konings, W.N. Multidrug resistance mediated by a bacterial homolog of the human multidrug transporter MDR1 (1996), Proc. Natl. Acad. Sci. USA, 93, 10668-10672.
[Szentpetery 2004] Szentpetery, Z.; Sarkadi, B.; Bakos, E.; Varadi, A. Functional studies on the MRP1 multidrug transporter: characterization of ABC-signature mutant variants (2004), Anticancer Res., 24, 449-456.
[Kern 2004] Kern, A.; Szentpetery, Z.; Liliom, K.; Bakos, E.; Sarkadi, B.; Varadi, A. Nucleotides and transported substrates modulate different steps of the ATPase catalytic cycle of MRP1 multidrug transporter (2004), Biochem. J., 380, 549-560.
[Steinfels 2004] Steinfels, E.; Orelle, C.; Fantino, J.R.; Dalmas, O.; Rigaud, J.L.; Denizot, F.; Di Pietro, A.; Jault, J.M. Characterization of YvcC (BmrA), a multidrug ABC transporter constitutively expressed in Bacillus subtilis (2004), Biochemistry, 43, 7491-7502.
[Jha 2004] Jha, S.; Dabas, N.; Karnani, N.; Saini, P.; Prasad, R. ABC multidrug transporter Cdr1p of Candida albicans has divergent nucleotide-binding domains which display functional asymmetry (2004), FEMS Yeast Res., 5, 63-72.
[Lubelski 2004] Lubelski, J.; Mazurkiewicz, P.; van Merkerk, R.; Konings, W.N.; Driessen, A.J.M. ydaG and ydbA of Lactococcus lactis encode a heterodimeric ATP-binding cassette-type multidrug transporter (2004), J. Biol. Chem., 279, 34449-34455.
[Bodo 2003] Bodo, A.; Bakos, E.; Szeri, F.; Varadi, A.; Sarkadi, B. The role of multidrug transporters in drug availability, metabolism and toxicity (2003), Toxicol. Lett., 140-141, 133-143.
[Tombline 2006a] Tombline, G.; Urbatsch, I.L.; Virk, N.; Muharemagic, A.; White, L.B.; Senior, A.E. Expression, purification, and characterization of cysteine-free mouse P-glycoprotein (2006), Arch. Biochem. Biophys., 445, 124-128.
[Lee 2004] Lee, Y.M.; Cui, Y.; Koenig, J.; Risch, A.; Jaeger, B.; Drings, P.; Bartsch, H.; Keppler, D.; Nies, A.T. Identification and functional characterization of the natural variant MRP3-Arg1297His of human multidrug resistance protein 3 (MRP3/ABCC3) (2004), Pharmacogenetics, 14, 213-223.
[Aurade 2006] Aurade, R.; Jayalakshmi, S.K.; Sreeramulu, K. Stimulatory effect of insecticides on partially purified P-glycoprotein ATPase from the resistant pest Helicoverpa armigera (2006), Biochem. Cell Biol., 84, 1045-1050.
[Grigoras 2008] Grigoras, I.; Lazard, M.; Plateau, P.; Blanquet, S. Functional characterization of the Saccharomyces cerevisiae ABC-transporter Yor1p overexpressed in plasma membranes (2008), Biochim. Biophys. Acta, 1778, 68-78.
[Carrier 2007] Carrier, I.; Urbatsch, I.L.; Senior, A.E.; Gros, P. Mutational analysis of conserved aromatic residues in the A-loop of the ABC transporter ABCB1A (mouse Mdr3) (2007), FEBS Lett., 581, 301-308.
[Lekostaj 2008] Lekostaj, J.K.; Amoah, L.E.; Roepe, P.D. A single S1034C mutation confers altered drug sensitivity to PfMDR1 ATPase activity that is characteristic of the 7G8 isoform (2008), Mol. Biochem. Parasitol., 157, 107-111.
[Letourneau 2008] Letourneau, I.J.; Nakajima, A.; Deeley, R.G.; Cole, S.P. Role of proline 1150 in functional interactions between the membrane spanning domains and nucleotide binding domains of the MRP1 (ABCC1) transporter (2008), Biochem. Pharmacol., 75, 1659-1669.
[Orelle 2008] Orelle, C.; Gubellini, F.; Durand, A.; Marco, S.; Levy, D.; Gros, P.; Di Pietro, A.; Jault, J.M. Conformational change induced by ATP binding in the multidrug ATP-binding cassette transporter BmrA (2008), Biochemistry, 47, 2404-2412.
[Crowley 2009] Crowley, E.; OMara, M.L.; Reynolds, C.; Tieleman, D.P.; Storm, J.; Kerr, I.D.; Callaghan, R. Transmembrane helix 12 modulates progression of the ATP catalytic cycle in ABCB1 (2009), Biochemistry, 48, 6249-6254.
[Puri 2009] Puri, N.; Gaur, M.; Sharma, M.; Shukla, S.; Ambudkar, S.V.; Prasad, R. The amino acid residues of transmembrane helix 5 of multidrug resistance protein CaCdr1p of Candida albicans are involved in substrate specificity and drug transport (2009), Biochim. Biophys. Acta, 1788, 1752-1761.
[Becker 2009] Becker, J.P.; Depret, G.; Van Bambeke, F.; Tulkens, P.M.; Prevost, M. Molecular models of human P-glycoprotein in two different catalytic states (2009), BMC Struct. Biol., 9, 3.
[Wesolowska 2009] Wesolowska, O.; Hendrich, A.B.; Laniapietrzak, B.; Wisniewski, J.; Molnar, J.; Ocsovszki, I.; Michalak, K. Perturbation of the lipid phase of a membrane is not involved in the modulation of MRP1 transport activity by flavonoids (2009), Cell. Mol. Biol. Lett., 14, 199-221.
[Grant 2008] Grant, C.E.; Gao, M.; DeGorter, M.K.; Cole, S.P.; Deeley, R.G. Structural determinants of substrate specificity differences between human multidrug resistance protein (MRP) 1 (ABCC1) and MRP3 (ABCC3) (2008), Drug Metab. Dispos., 36, 2571-2581.
[Koehn 2008] Koehn, J.; Fountoulakis, M.; Krapfenbauer, K. Multiple drug resistance associated with function of ABC-transporters in diabetes mellitus: molecular mechanism and clinical relevance (2008), Infect. Disord. Drug Targets, 8, 109-118.
[Yang 2008] Yang, Z.; Wu, D.; Bui, T.; Ho, R.J. A novel human multidrug resistance gene MDR1 variant G571A (G191R) modulates cancer drug resistance and efflux transport (2008), J. Pharmacol. Exp. Ther., 327, 474-481.
[Conseil 2009] Conseil, G.; Rothnie, A.J.; Deeley, R.G.; Cole, S.P. Multiple roles of charged amino acids in cytoplasmic loop 7 for expression and function of the multidrug and organic anion transporter MRP1 (ABCC1) (2009), Mol. Pharmacol., 75, 397-406.
[Kodan 2009] Kodan, A.; Shibata, H.; Matsumoto, T.; Terakado, K.; Sakiyama, K.; Matsuo, M.; Ueda, K.; Kato, H. Improved expression and purification of human multidrug resistance protein MDR1 from baculovirus-infected insect cells (2009), Protein Expr. Purif., 66, 7-14.
[Russel 2008] Russel, F.G.; Koenderink, J.B.; Masereeuw, R. Multidrug resistance protein 4 (MRP4/ABCC4): a versatile efflux transporter for drugs and signalling molecules (2008), Trends Pharmacol. Sci., 29, 200-207.
[Aurade 2010] Aurade, R.M.; Jayalakshmi, S.K.; Sreeramulu, K. P-glycoprotein ATPase from the resistant pest, Helicoverpa armigera: purification, characterization and effect of various insecticides on its transport function (2010), Biochim. Biophys. Acta, 1798, 1135-1143.
[Loo 2010] Loo, T.W.; Bartlett, M.C.; Clarke, D.M. Human P-glycoprotein is active when the two halves are clamped together in the closed conformation (2010), Biochem. Biophys. Res. Commun., 395, 436-440.
[Wittgen 2012] Wittgen, H.G.; van den Heuvel, J.J.; Krieger, E.; Schaftenaar, G.; Russel, F.G.; Koenderink, J.B. Phenylalanine 368 of multidrug resistance-associated protein 4 (MRP4/ABCC4) plays a crucial role in substrate-specific transport activity (2012), Biochem. Pharmacol., 84, 366-373.
[Dezi 2010] Dezi, M.; Fribourg, P.F.; Di Cicco, A.; Arnaud, O.; Marco, S.; Falson, P.; Di Pietro, A.; Levy, D. The multidrug resistance half-transporter ABCG2 is purified as a tetramer upon selective extraction from membranes (2010), Biochim. Biophys. Acta, 1798, 2094-2101.
[Golin 2015] Golin, J.; Ambudkar, S.V. The multidrug transporter Pdr5 on the 25th anniversary of its discovery: an important model for the study of asymmetric ABC transporters (2015), Biochem. J., 467, 353-363.
[Boncoeur 2012] Boncoeur, E.; Durmort, C.; Bernay, B.; Ebel, C.; Di Guilmi, A.M.; Croize, J.; Vernet, T.; Jault, J.M. PatA and PatB form a functional heterodimeric ABC multidrug efflux transporter responsible for the resistance of Streptococcus pneumoniae to fluoroquinolones (2012), Biochemistry, 51, 7755-7765.
[BRENDA reference 733389] BRENDA reference 733389 
[Swartz 2014] Swartz, D.J.; Mok, L.; Botta, S.K.; Singh, A.; Altenberg, G.A.; Urbatsch, I.L. Directed evolution of P-glycoprotein cysteines reveals site-specific, non-conservative substitutions that preserve multidrug resistance (2014), Biosci. Rep., 34, e00116.
[Prasad 2015] Prasad, R.; Banerjee, A.; Khandelwal, N.K.; Dhamgaye, S. The ABCs of Candida albicans multidrug transporter Cdr1 (2015), Eukaryot. Cell, 14, 1154-1164.
[Zolnerciks 2014] Zolnerciks, J.K.; Akkaya, B.G.; Snippe, M.; Chiba, P.; Seelig, A.; Linton, K.J. The Q loops of the human multidrug resistance transporter ABCB1 are necessary to couple drug binding to the ATP catalytic cycle (2014), FASEB J., 28, 4335-4346.
[Li 2014] Li, W.; Sharma, M.; Kaur, P. The DrrAB efflux system of Streptomyces peucetius is a multidrug transporter of broad substrate specificity (2014), J. Biol. Chem., 289, 12633-12646.
[Ebert 2012] Ebert, S.P.; Wetzel, B.; Myette, R.L.; Conseil, G.; Cole, S.P.; Sawada, G.A.; Loo, T.W.; Bartlett, M.C.; Clarke, D.M.; Detty, M.R. Chalcogenopyrylium compounds as modulators of the ATP-binding cassette transporters P-glycoprotein (P-gp/ABCB1) and multidrug resistance protein 1 (MRP1/ABCC1) (2012), J. Med. Chem., 55, 4683-4699.
[Esser 2016] Esser, L.; Shukla, S.; Zhou, F.; Ambudkar, S.V.; Xia, D. Crystal structure of the antigen-binding fragment of a monoclonal antibody specific for the multidrug-resistance-linked ABC transporter human P-glycoprotein (2016), Acta Crystallogr. Sect. F, 72, 636-641 .
[Huerlimann 2016] Huerlimann, L.M.; Corradi, V.; Hohl, M.; Bloemberg, G.V.; Tieleman, D.P.; Seeger, M.A. The heterodimeric ABC transporter EfrCD mediates multidrug efflux in Enterococcus faecalis (2016), Antimicrob. Agents Chemother., 60, 5400-5411 .
[Rahman 2018] Rahman, S.J.; Kaur, P. Conformational changes in a multidrug resistance ABC transporter DrrAB Fluorescence-based approaches to study substrate binding (2018), Arch. Biochem. Biophys., 658, 31-45 .
[Chen 2016] Chen, Z.; Shi, T.; Zhang, L.; Zhu, P.; Deng, M.; Huang, C.; Hu, T.; Jiang, L.; Li, J. Mammalian drug efflux transporters of the ATP binding cassette (ABC) family in multidrug resistance A review of the past decade (2016), Cancer Lett., 370, 153-164 .
[Johnson 2017] Johnson, Z.L.; Chen, J. Structural basis of substrate recognition by the multidrug resistance protein MRP1 (2017), Cell, 168, 1075-1085 .
[Esser 2017] Esser, L.; Zhou, F.; Pluchino, K.M.; Shiloach, J.; Ma, J.; Tang, W.K.; Gutierrez, C.; Zhang, A.; Shukla, S.; Madigan, J.P.; Zhou, T.; Kwong, P.D.; Ambudkar, S.V.; Gottesman, M.M.; Xia, D. Structures of the multidrug transporter P-glycoprotein reveal asymmetric ATP binding and the mechanism of polyspecificity (2017), J. Biol. Chem., 292, 446-461 .
[Jackson 2018] Jackson, S.M.; Manolaridis, I.; Kowal, J.; Zechner, M.; Taylor, N.M.I.; Bause, M.; Bauer, S.; Bartholomaeus, R.; Bernhardt, G.; Koenig, B.; Buschauer, A.; Stahlberg, H.; Altmann, K.H.; Locher, K.P. Structural basis of small-molecule inhibition of human multidrug transporter ABCG2 (2018), Nat. Struct. Mol. Biol., 25, 333-340 .
[Taylor 2017] Taylor, N.M.I.; Manolaridis, I.; Jackson, S.M.; Kowal, J.; Stahlberg, H.; Locher, K.P. Structure of the human multidrug transporter ABCG2 (2017), Nature, 546, 504-509 .
[Dai 2017a] Dai, F.; Yoo, W.G.; Lee, J.Y.; Lu, Y.; Pak, J.H.; Sohn, W.M.; Hong, S.J. Multidrug resistance-associated protein 4 is a bile transporter of Clonorchis sinensis simulated by in silico docking (2017), Parasit. Vectors, 10, 578 .
[Dai 2017b] Dai, F.; Yoo, W.G.; Lee, J.Y.; Lu, Y.; Pak, J.H.; Sohn, W.M.; Hong, S.J. Molecular and structural characteristics of multidrug resistance-associated protein 7 in Chinese liver fluke Clonorchis sinensis (2017), Parasitol. Res., 116, 953-962 .
[Orelle 2018] Orelle, C.; Durmort, C.; Mathieu, K.; Duchene, B.; Aros, S.; Fenaille, F.; Andre, F.; Junot, C.; Vernet, T.; Jault, J.M. A multidrug ABC transporter with a taste for GTP (2018), Sci. Rep., 8, 2309 .
[Dawson 2006] Dawson, R.J.; Locher, K.P. Structure of a bacterial multidrug ABC transporter (2006), Nature, 443, 180-185 .
[Loo 2017] Loo, T.W.; Clarke, D.M. Thiol-reactive drug substrates of human P-glycoprotein label the same sites to activate ATPase activity in membranes or dodecyl maltoside detergent micelles (2017), Biochem. Biophys. Res. Commun., 488, 573-577 .